Regulon: NhaR regulon
Species: Enterobacter sp. 638
Database: RegPrecise 3
Biological process: Osmotic stress response
Effector: Potassium ion
Regulator family: LysR
Regulator locus tag: Ent638_0581
Regulog: NhaR - Enterobacteriales
Regulator type: Transcription factor
Regulation mode: activator
Size: 2 genes in 1 operons
Method: comparative genomics reconstruction; positions are relative to the first gene's start codon

Regulated operons:
Operon nhaA-nhaR
  Site: TCGGTAAAACTGA at -102 (score 4.5)
  nhaA (Ent638_0580): Na+/H+ antiporter
  nhaR (Ent638_0581): transcriptional activator of cation transport
